Tryptophan metabolism in Yarrowia lipolytica
Subsystem of iYali, a genome-scale metabolic model of Yarrowia lipolytica. It holds 9 reactions and 10 genes.

reaction | equation | compartment | EC | gene rule | PMID
catalase | 2 hydrogen peroxide -> 2 H2O + oxygen | cytoplasm | 1.11.1.6 | YALI0E34265g or YALI0E34749g or YALI0F30987g | 3536508
catalase | 2 hydrogen peroxide -> 2 H2O + oxygen | peroxisome | 1.11.1.6 | YALI0E34265g or YALI0E34749g or YALI0F30987g | 9931255
L-tryptophan:oxygen 2,3-oxidoreductase (decyclizing) | L-tryptophan + oxygen -> N-formyl-L-kynurenine | cytoplasm | 1.13.11.52 | YALI0F26455g | 12062417
N-formyl-L-kynurenine amidohydrolase | H2O + N-formyl-L-kynurenine -> formate + H+ + L-kynurenine | cytoplasm | 3.5.1.9 | YALI0C06732g or YALI0E03806g | 18205391
kynureninase | H2O + L-kynurenine -> anthranilate + H+ + L-alanine | cytoplasm | 3.7.1.3 | YALI0B22902g | 12062417
kynurenine aminotransferase | L-kynurenine + pyruvate <-> L-alanine + kynurenic acid | cytoplasm | 2.6.1.7 | YALI0E28787g | 18205391
kynurenine 3-monooxygenase | H+ + L-kynurenine + NADPH + oxygen -> 3-hydroxy-L-kynurenine + H2O + NADP(+) | cytoplasm | 1.14.13.9 | YALI0D09867g | 12062417
3-hydroxy-L-kynurenine hydrolase | 3-hydroxy-L-kynurenine + H2O -> 3-hydroxyanthranilate + L-alanine | cytoplasm | 3.7.1.3 | YALI0B22902g | -
3-hydroxyanthranilate 3,4-dioxygenase | 3-hydroxyanthranilate + oxygen -> 2-amino-3-carboxymuconate-6-semialdehyde + H+ | cytoplasm | 1.13.11.6 | YALI0B02852g | 9539135

Genes: YALI0B22902g, YALI0B02852g, YALI0E34265g, YALI0E34749g, YALI0F30987g, YALI0D09867g, YALI0F26455g, YALI0C06732g, YALI0E03806g, YALI0E28787g